Pathway: selenocysteinyl-tRNA(Sec) biosynthesis
Organism: Gloeobacter violaceus (strain ATCC 29082 / PCC 7421)

Class: Aminoacyl-tRNA biosynthesis

Sub-pathway: L-seryl-tRNA(Sec) from L-serine and tRNA(Sec)
Step 1 of 1: Serine--tRNA ligase, gene serS (glr0716), UniProt Q7NMP9, EC 6.1.1.11
  tRNA(Ser) + L-serine + ATP = L-seryl-tRNA(Ser) + AMP + diphosphate + H(+) [RHEA:12292]
  tRNA(Sec) + L-serine + ATP = L-seryl-tRNA(Sec) + AMP + diphosphate + H(+) [RHEA:42580]
  Location: Cytoplasm
  Function: Catalyzes the attachment of serine to tRNA(Ser). Is also able to aminoacylate tRNA(Sec) with serine, to form the misacylated tRNA L-seryl-tRNA(Sec), which will be further converted into selenocysteinyl-tRNA(Sec).
  Evidence for the pathway: by sequence model
